Reaction: Lipoteichoic acid (MNXM1092213) [side 1] + UDP-N-acetyl-alpha-D-glucosamine (MNXM1104529) [side 2] = 1,2-diacyl-3-O-[6-O-(2-O-N-acetyl-alpha-D-glucosamine-sn-glycerol phospho)n-(sn-glycerol phospho)-(beta-D-glucopyranosyl-(1->6)-O-beta-D-glucopyranosyl)]-sn-glycerol (MNXM1092219) [side 1] + UDP (MNXM1102128) [side 2]
Not balanced or not checked. Transport between compartments.
Compounds:
- Lipoteichoic acid (MNXM1092213; biggM:LTA)
- UDP-N-acetyl-alpha-D-glucosamine (MNXM1104529; chebi:57705), C17H25N3O17P2, charge -2, SMILES CC(=O)N[C@H]1[C@@H](OP(=O)([O-])OP(=O)([O-])OC[C@H]2O[C@@H](N3C=CC(=O)NC3=O)[C@H](O)[C@@H]2O)O[C@H](CO)[C@@H](O)[C@@H]1O
- 1,2-diacyl-3-O-[6-O-(2-O-N-acetyl-alpha-D-glucosamine-sn-glycerol phospho)n-(sn-glycerol phospho)-(beta-D-glucopyranosyl-(1->6)-O-beta-D-glucopyranosyl)]-sn-glycerol (MNXM1092219; biggM:LTAglcnac)
- UDP (MNXM1102128; chebi:58223), C9H11N2O12P2, charge -3, SMILES O=C1C=CN([C@@H]2O[C@H](COP(=O)([O-])OP(=O)([O-])[O-])[C@@H](O)[C@H]2O)C(=O)N1

The same reaction in each source database:
- BiGG: H+ [cytosol] + UDP C9H11N2O12P2 [cytosol] + 1,2-diacyl-3-O-[6-O-(2-O-N-acetyl-alpha-D-glucosamine-sn-glycerol phospho)n-(sn-glycerol phospho)-(beta-D-glucopyranosyl-(1->6)-O-beta-D-glucopyranosyl)]-sn-glycerol [w] = UDP-N-acetyl-D-glucosamine [cytosol] + Lipoteichoic acid; 1,2-diacyl-3-O-[6-O-(sn-glycerol phospho)n-(sn-glycerol phospho)-(beta-D-glucopyranosyl-(1->6)-O-beta-D-glucopyranosyl)]-sn-glycerol [w]

Names: Acetyl-glucosamine-LTA glycosyltransferase

Source identifiers: BiGG LTAGNACT
MetaNetX MNXR159471
